Organism: Streptococcus agalactiae serotype Ia (strain ATCC 27591 / A909 / CDC SS700)

Sub-pathway: L-threonine from L-aspartate
Step 4 of 5: Homoserine kinase, gene thrB (SAK_1204), UniProt Q3K0X8, EC 2.7.1.39
  L-homoserine + ATP = O-phospho-L-homoserine + ADP + H(+) [RHEA:13985]
  Location: Cytoplasm
  Evidence for the pathway: by sequence model

Pathway: L-threonine biosynthesis (amino-acid biosynthesis) in Streptococcus agalactiae serotype Ia (strain ATCC 27591 / A909 / CDC SS700).
